# hsa-miR-520h

Organism: Homo sapiens
Source: miRTarBase
Content: experimentally tested microRNA to target interactions; genes are those of the organism named

Repressed targets with strong evidence (6):
- APOA1 (apolipoprotein A1): Luciferase reporter assay, qRT-PCR (site AGCCUGUAAUCCCAGCACUUUGG); PMID 34555726
- HDAC1 (histone deacetylase 1): Flow, Luciferase reporter assay, qRT-PCR, Western blot; PMID 24316511
- ABCG2 (ATP binding cassette subfamily G member 2 (JR blood group)): Luciferase reporter assay, Microarray; Luciferase reporter assay; qRT-PCR, Western blot; PMID 18189265, 19825807, 20628378
- CDKN1A (cyclin dependent kinase inhibitor 1A): qRT-PCR, Luciferase reporter assay, Western blot; PMID 20190813
- DAPK2 (death associated protein kinase 2): Luciferase reporter assay, qRT-PCR, Western blot; PMID 25982274
- VEGFA (vascular endothelial growth factor A): ELISA, Luciferase reporter assay (site ACTCTGCGCAGAGCACTTTGG); PMID 18320040

Weak evidence from HITS-CLIP, PMID 19536157 (13):
ACOX1 B4GALNT3 CDIPT CHCHD3 DHCR24 FAHD1 HAUS2 MAPKAPK5 PCYT1A RFXAP RHOH ZBED1 ZNF454

Weak evidence from HITS-CLIP, PMID 21572407 (1):
ARHGAP42

Weak evidence from HITS-CLIP, PMID 22927820 (6):
- CCDC30 (coiled-coil domain containing 30)
- ENTPD4 (ectonucleoside triphosphate diphosphohydrolase 4)
- HAS2 (hyaluronan synthase 2)
- MTMR9 (myotubularin related protein 9)
- SLC35F6 (solute carrier family 35 member F6)
- STAC2 (SH3 and cysteine rich domain 2)

Weak evidence from HITS-CLIP, PMID 23313552 (132):
MCFD2 RABGAP1L RNF34 SGTB SLC1A5 ABHD18 TSPAN6 MKI67 VPS53 RBM41 CPT1A ZNF446 ABCG8 TMOD3 PDE4C JARID2 PARD3 IRAK4 PRXL2A VBP1 QRFPR RFK GEMIN8 LINC00598 CFAP68
CEP104 ZNF7 NUGGC KCNK6 ATP1B3 TNIP3 PTGIS ZMAT3 MICA GNB5 ZNF174 DRAXIN ZNF665 EFCAB14 BCAS4 SYNPO2L GTF2IRD2 SANBR DCTN5 FAAP24 SH3BP5 USP15 MTRFR DDI2 METTL8
SLC6A4 RTN2 HOOK3 DNAL1 PDHB GPR137B FOXRED2 SEMA4D DNAJB13 EIF2B2 SLC25A33 SLC7A11 ISCA2 GK5 GDF5-AS1 NFATC2IP H2BC11 LY6G5B UBOX5 TMEM127 ZNF347 XTBD1 MSH3 ORAI2 ESR2
TIMM10 SUGP1 KCND3 CD28 GPRIN3 CXorf38 RNF115 C1orf50 GTF2H3 RPL37A STX4 TENT4B LRRD1 BKGD METTL21A FKBP14 RNF19B CCDC198 MYO1F RPL14 SF3B3 CRISPLD2 LDHD KLF10 ACOT9
ASB16 WWC1 MYLK3 ZNF426 GTF2IRD2B SPRING1 F2RL1 NUDT3 NSUN4 LGSN FOLR1 SLC35F5 CCDC125 TRAF3IP2 CTNNB1 BHMT2 CAPZA2 HS3ST1 TLR7 DNAJB4 ANKS4B NOL9 ZBTB25 HIPK3 ZNF578
C14orf119 OCIAD1 CCL5 LRIF1 UBE2V2 MAN2B2 ZYG11A

Weak evidence from HITS-CLIP, PMID 23706177 (2):
ZNF785, N4BP2L2

Weak evidence from HITS-CLIP, PMID 23824327 (54):
- APOH (apolipoprotein H)
- BNC2 (basonuclin zinc finger protein 2)
- C15orf40 (chromosome 15 open reading frame 40)
- C1orf210 (chromosome 1 open reading frame 210)
- CARHSP1 (calcium regulated heat stable protein 1)
- CBX5 (chromobox 5)
- CEP68 (centrosomal protein 68)
- CHRM3 (cholinergic receptor muscarinic 3)
- COQ7 (coenzyme Q7, hydroxylase)
- CUBN (cubilin)
- CYB5A (cytochrome b5 type A)
- DEGS1 (delta 4-desaturase, sphingolipid 1)
- DTX3L (deltex E3 ubiquitin ligase 3L)
- GATAD1 (GATA zinc finger domain containing 1)
- GRK3 (G protein-coupled receptor kinase 3)
- GTF2H2C (GTF2H2 family member C)
- H2BC8 (H2B clustered histone 8)
- HIP1 (huntingtin interacting protein 1)
- ICA1L (islet cell autoantigen 1 like)
- KCNK10 (potassium two pore domain channel subfamily K member 10)
- LACTB (lactamase beta)
- LEPROTL1 (leptin receptor overlapping transcript like 1)
- LSM3 (LSM3 homolog, U6 small nuclear RNA and mRNA degradation associated)
- MELK (maternal embryonic leucine zipper kinase)
- MFSD11 (major facilitator superfamily domain containing 11)
- MFSD2A (MFSD2 lysolipid transporter A, lysophospholipid)
- MRPL44 (mitochondrial ribosomal protein L44)
- NPHS1 (NPHS1 adhesion molecule, nephrin)
- P2RX7 (purinergic receptor P2X 7)
- PIK3C2A (phosphatidylinositol-4-phosphate 3-kinase catalytic subunit type 2 alpha)
- PIK3C2B (phosphatidylinositol-4-phosphate 3-kinase catalytic subunit type 2 beta)
- PKP1 (plakophilin 1)
- PLEKHH1 (pleckstrin homology, MyTH4 and FERM domain containing H1)
- PNPLA3 (patatin like domain 3, 1-acylglycerol-3-phosphate O-acyltransferase)
- PNRC1 (proline rich nuclear receptor coactivator 1)
- POLM (DNA polymerase mu)
- POLR3F (RNA polymerase III subunit F)
- PPP1R3G (protein phosphatase 1 regulatory subunit 3G)
- QSOX2 (quiescin sulfhydryl oxidase 2)
- RANBP2 (RAN binding protein 2)
- RANGAP1 (Ran GTPase activating protein 1)
- RRP36 (ribosomal RNA processing 36)
- SKI (SKI proto-oncogene)
- SMIM17 (small integral membrane protein 17)
- SNX2 (sorting nexin 2)
- SPIB (Spi-B transcription factor)
- SPTY2D1 (SPT2 chromatin protein domain containing 1)
- SRCAP (Snf2 related CREBBP activator protein)
- SYT17 (synaptotagmin 17)
- TIMM50 (translocase of inner mitochondrial membrane 50)
- TRIB1 (tribbles pseudokinase 1)
- TTC4 (tetratricopeptide repeat domain 4)
- WDR53 (WD repeat domain 53)
- ZNF554 (zinc finger protein 554)

Weak evidence from HITS-CLIP, PMID 24906430 (3):
FEM1A, MYH9, PIWIL2

Weak evidence from HITS-CLIP, PMID 27418678 (10):
OLAH, DNAAF10, SP2, ZNF257, ZNF786, C17orf75, DCPH1, LRRC58, MPPE1, FAM241A

Weak evidence from HITS-CLIP, PMID 28735896 (1):
CPE

Weak evidence from Luciferase reporter assay, Microarray;Other, PMID 18189265 (1):
- SMAD6 (SMAD family member 6)

Weak evidence from Microarray, qRT-PCR, PMID 19435428 (2):
- ID3 (inhibitor of DNA binding 3)
- ID1 (inhibitor of DNA binding 1)

Weak evidence from PAR-CLIP, PMID 20371350 (18):
AGMAT, ANP32E, ATF7IP, CAV1, CBX3, CDT1, CELSR3, CSTF2, DCAF8, DMD, FXR1, FZD5, LBR, LCOR, NUFIP2, PRRG4, RACGAP1, TMPO

Weak evidence from PAR-CLIP, PMID 21572407 (34):
FOXO1 AKR7A2 MASTL PEX2 CAVIN1 WDR13 ZNF514 POLR3A ZC3HAV1 DIS3L CHERP PRUNE2 FICD PABPC1 KLHL15 CFL2 SAMD8 FOXK1 HSPA4L WASL SOCS7 SLC25A44 MED16 FAM89A ELAVL2
EIF2S1 KCNA7 RPS15A CXCL10 MSMO1 PRICKLE2 MOSMO EIF3H RAB39B

Weak evidence from PAR-CLIP, PMID 22012620 (20):
C7orf33, DNAJB6, FBXL7, FHDC1, FNBP1L, H1-0, IKZF5, LDLR, NME6, PRR11, RRP8, SCML2, SLC12A7, TIPE1, TNRC6A, TXK, VLDLR, YOD1, ZFHX3, ZNF385A

Weak evidence from PAR-CLIP, PMID 22100165 (5):
- MAPT (microtubule associated protein tau)
- PRNP (prion protein (Kanno blood group))
- RIMKLB (ribosomal modification protein rimK like family member B)
- TBC1D12 (TBC1 domain family member 12)
- WDR77 (WD repeat domain 77)

Weak evidence from PAR-CLIP, PMID 22291592 (6):
ABHD17B MORC1 OXGR1 RGS17 TENT5A TRIM31

Weak evidence from PAR-CLIP, PMID 23446348 (40):
- ABHD15 (abhydrolase domain containing 15)
- BCL2L2 (BCL2 like 2)
- BMP8B (bone morphogenetic protein 8b)
- CEP72 (centrosomal protein 72)
- CNKSR3 (CNKSR family member 3)
- COX19 (cytochrome c oxidase assembly factor COX19)
- CREB1 (cAMP responsive element binding protein 1)
- CRLF3 (cytokine receptor like factor 3)
- CYCS (cytochrome c, somatic)
- DNAJC10 (DnaJ heat shock protein family (Hsp40) member C10)
- EFCAB11 (EF-hand calcium binding domain 11)
- ELK4 (ETS transcription factor ELK4)
- FXYD5 (FXYD domain containing ion transport regulator 5)
- GPR155 (G protein-coupled receptor 155)
- GPR157 (G protein-coupled receptor 157)
- HMGB1 (high mobility group box 1)
- HYPK (huntingtin interacting protein K)
- INTU (inturned planar cell polarity protein)
- KIF1C (kinesin family member 1C)
- KLHL27 (kelch like family member 27)
- MED18 (mediator complex subunit 18)
- MIXL1 (Mix paired-like homeobox)
- MSANTD4 (Myb/SANT DNA binding domain containing 4 with coiled-coils)
- NEK8 (NIMA related kinase 8)
- NKD1 (NKD inhibitor of Wnt signaling pathway 1)
- NPM3 (nucleophosmin/nucleoplasmin 3)
- PRIM1 (DNA primase subunit 1)
- QSOX1 (quiescin sulfhydryl oxidase 1)
- RESF1 (retroelement silencing factor 1)
- SERF2 (small EDRK-rich factor 2)
- SH3BP4 (SH3 domain binding protein 4)
- SIGLEC11 (sialic acid binding Ig like lectin 11)
- SLC16A13 (solute carrier family 16 member 13)
- SLC28A1 (solute carrier family 28 member 1)
- SPRED1 (sprouty related EVH1 domain containing 1)
- TMEM134 (transmembrane protein 134)
- TNRC6B (trinucleotide repeat containing adaptor 6B)
- WEE1 (WEE1 G2 checkpoint kinase)
- WSB1 (WD repeat and SOCS box containing 1)
- ZNF682 (zinc finger protein 682)

Weak evidence from PAR-CLIP, PMID 23592263 (17):
- ACTB (actin beta)
- AKT3 (AKT serine/threonine kinase 3)
- APEX1 (apurinic/apyrimidinic endodeoxyribonuclease 1)
- B2M (beta-2-microglobulin)
- CCDC77 (coiled-coil domain containing 77)
- CRYZ (crystallin zeta)
- FOXQ1 (forkhead box Q1)
- G2E3 (G2/M-phase specific E3 ubiquitin protein ligase)
- HMGB3 (high mobility group box 3)
- KLHL11 (kelch like family member 11)
- LPAR2 (lysophosphatidic acid receptor 2)
- NEDD9 (neural precursor cell expressed, developmentally down-regulated 9)
- NSD2 (nuclear receptor binding SET domain protein 2)
- PPP2R5E (protein phosphatase 2 regulatory subunit B'epsilon)
- PSMA1 (proteasome 20S subunit alpha 1)
- XRCC6 (X-ray repair cross complementing 6)
- ZBTB5 (zinc finger and BTB domain containing 5)

Weak evidence from PAR-CLIP, PMID 23708386 (1):
MUC20

Weak evidence from PAR-CLIP, PMID 24398324 (5):
- PLEKHA1 (pleckstrin homology domain containing A1)
- PABPC3 (poly(A) binding protein cytoplasmic 3)
- PTPN4 (protein tyrosine phosphatase non-receptor type 4)
- NRBF2 (nuclear receptor binding factor 2)
- TXNIP (thioredoxin interacting protein)

Weak evidence from PAR-CLIP, PMID 26701625 (7):
DCBLD2, GPATCH3, PLEKHM1, RAB3IP, SATB2, SREBF1, SYNJ2BP

Weak evidence from PAR-CLIP, PMID 27292025 (24):
- DSTYK (dual serine/threonine and tyrosine protein kinase)
- XKR4 (XK related 4)
- HMGN2 (high mobility group nucleosomal binding domain 2)
- ZNF716 (zinc finger protein 716)
- ARL5A (ARF like GTPase 5A)
- CDKL2 (cyclin dependent kinase like 2)
- NCLN (nicalin)
- SLC12A6 (solute carrier family 12 member 6)
- GLB1L3 (galactosidase beta 1 like 3)
- DPP9 (dipeptidyl peptidase 9)
- ST8SIA3 (ST8 alpha-N-acetyl-neuraminide alpha-2,8-sialyltransferase 3)
- LIMK1 (LIM domain kinase 1)
- TRIM65 (tripartite motif containing 65)
- ISY1 (ISY1 spliceosome associated protein)
- ZMPSTE24 (zinc metallopeptidase STE24)
- LIPA (lipase A, lysosomal acid type)
- NCOA4 (nuclear receptor coactivator 4)
- IRAK2 (interleukin 1 receptor associated kinase 2)
- PROX1 (prospero homeobox 1)
- SUGT1 (SGT1 assembly cochaperone of MIS12 kinetochore complex)
- ZNF70 (zinc finger protein 70)
- ATP6V0E1 (ATPase H+ transporting V0 subunit e1)
- DSEL (dermatan sulfate epimerase like)
- KPNA6 (karyopherin subunit alpha 6)
